Complement system
The role of complement in long COVID pathogenesis. Rafael Bayarri-Olmos, et al. JCI Insight. 2025 Aug 22;10(16). PMC12406719, F1

The complement cascade can be initiated by three distinct pathways: the classical, lectin, and alternative pathways. The classical and lectin pathways are triggered when recognition molecules bind to structures such as antibody complexes and carbohydrates on pathogen surfaces, leading to the activation of their associated proteases C1s/C1r and MASP-1/2. These proteases cleave C4 and C2, generating the C3 convertase (C4b2b), which then processes C3 into the anaphylatoxin C3a and the opsonin C3b. Accumulation of C3b induces the formation of the C5 convertase, which cleaves C5 into C5a and C5b. The subsequent interaction of C5b with C6, C7, C8, and C9 leads to the assembly of a lytic pore, known as the terminal complement complex (TCC). The alternative pathway is initiated when factor B (FB) interacts either with water-hydrolyzed C3, C3(H2O), or with deposited C3b to form the C3(H2O)Bb or C3bBb C3 convertases following factor D (FD) cleavage. These proteases, and in particular, the surface-bound and properdin/factor P–stabilized (FP-stabilized) C3bBbP C3 convertase act as an amplification loop for complement, generating most of the activated C3 fragments regardless of the initiating pathway

Text mining of the figure suggests these Homo sapiens genes: C2, C3, C5, C7, C9, C6
Text mining of the figure suggests these Mus musculus genes: C2, fd, C3, C7, C9, C6
